T-box(Ala) regulon
Streptococcus thermophilus CNRZ1066, RegPrecise 3

Biological process: Amino acid metabolism
Effector: Ala-tRNA
Regulator family: RF00230
Regulog: T-box(Ala) - Streptococcaceae
Regulator type: RNA regulatory element
Size: 1 genes in 1 operons
Method: comparative genomics reconstruction; positions are relative to the first gene's start codon

Regulated operons:
- alaS. Element: TTCCCTTTGAGAAAG... at -237 (score 48.1). Genes: alaS (str0457): Alanyl-tRNA synthetase (EC 6.1.1.7).
